Oxidative pathways of alcohol metabolism
Alcohol Metabolism and Epigenetics Changes. Samir Zakhari. Alcohol Res. 2013;35(1):6-16. PMC3860421, F4

Oxidative pathways of alcohol metabolism. Alcohol is metabolized mainly in the cytosol by alcohol dehydrogenase (ADH) to produce acetaldehyde. At high levels of alcohol consumption, an enzyme in the endoplasmic reticulum, cytochrome P450 IIE1 (CYP2E1), becomes involved in metabolizing alcohol to acetaldehyde; this enzyme also is induced by chronic drinking. A catalase-mediated reaction in the peroxisomes is considered a minor metabolic pathway of alcohol metabolism. Acetaldehyde is further metabolized to acetate in the mitochondria. Alcohol metabolism results in the formation of NADH and thus changes the redox state of hepatocytes (i.e., increases the ratio of NADH/NAD+). Both alcohol metabolism by CYP2E1 and the re-oxidation of NADH via the electron transport chain in the mitochondria results in the formation of reactive oxygen species (ROS).

Text mining of the figure suggests these Homo sapiens genes: ADH6, CYP2E1, ADH4, ADH1B, ADH1A, ADH1C, ADH5, ALDH2, ADH7, ADHFE1
